LexA regulon
Burkholderia sp. 383, RegPrecise 3

Biological process: SOS response
Effector: DNA damage
Regulator family: LexA
Regulator locus tag: Bcep18194_A4738
Regulog: LexA - Burkholderia
Regulator type: Transcription factor
Regulation mode: repressor
Size: 13 genes in 9 operons
Method: comparative genomics reconstruction; positions are relative to the first gene's start codon

Regulated operons:
Operon PF04055
  Site: TACTGTATAAATGTACAGTA at -46 (score 6.4)
  PF04055 (Bcep18194_A4180): DNA repair photolyase
Operon PF10616
  Site: TACTGTATGTTTGTACAGTA at -91 (score 6.2)
  PF10616 (Bcep18194_B3181): Protein of unknown function DUF2471
Operon uvrA
  Site: AACTGTATGAATATACAGTA at -144 (score 6.2)
  uvrA (Bcep18194_C7351): Excinuclease ABC subunit A
Operon lexA
  Sites: TACTGTATAAAAATACAGCT at -45 (score 5.9); CACTGTCTATCCATACAGTT at -25 (score 5.8)
  lexA (Bcep18194_A4738): SOS-response repressor and protease LexA (EC 3.4.21.88)
Operon recA-recX
  Site: CACTGTTTTTTTATACAGTG at -121 (score 6)
  recA (Bcep18194_A5979): Recombinase A
  recX (Bcep18194_A5978): Regulatory protein RecX
Operon BPSS1334
  Site: TACTGTATTTATGAACAGTG at -29 (score 5.9)
  BPSS1334 (Bcep18194_B1879): Conserved hypothetical protein
Operon imuA-imuB-dnaE2
  Site: TACTGTATATCCATACAGTT at -32 (score 6.1)
  imuA (Bcep18194_A6158): Predicted RecA/RadA recombinase
  imuB (Bcep18194_A6157): DNA polymerase-like protein PA0670
  dnaE2 (Bcep18194_A6156): DNA polymerase III alpha subunit (EC 2.7.7.7)
Operon dinB
  Site: CACTGTGTTTTTGTACAGTA at -28 (score 5.9)
  dinB (Bcep18194_A5448): DNA polymerase IV (EC 2.7.7.7)
Operon PF08774-PF06733
  Site: ACCTGTACAAATGTACAGTG at -30 (score 5.5)
  PF08774 (Bcep18194_B1631): Hypothetical protein, restriction endonuclease-like VRR-NUC domain
  PF06733 (Bcep18194_B1630): DinG family ATP-dependent helicase CPE1197
